# probable transcriptional regulator (PA0528)

Organism: Pseudomonas aeruginosa PAO1
Location: Cytoplasmic
General function: regulation of transcription, DNA-templated
Specific function: sequence-specific DNA binding transcription factor activity

## Gene Ontology
Function: sequence-specific DNA binding transcription factor activity
Process: regulation of transcription, DNA-templated